Protein: Nlgn2 (neuroligin 2)
Species: Mus musculus
Database: PhosphoSitePlus regulatory sites
Protein type: Membrane protein, integral
UniProt: Q69ZK9

Modified sites with a known effect (1):
- S714 phosphorylation: ELRCRRLsPPGGSGS | function: molecular association, regulation; intracellular localization; protein conformation | protein binding: gephyrin (induced); PIN1 (induced) | note: immobilization of GABAR at inhibitory synapses | PMID 25297980
